Reaction: G13205 + ATP = G13206 + ADP
Not balanced or not checked.
Compounds:
- G13205 (MNXM1566056; keggG:G13205)
- ATP (MNXM3; chebi:30616), C10H12N5O13P3, charge -4, SMILES NC1=NC=NC2=C1N=CN2[C@@H]1O[C@H](COP(=O)([O-])OP(=O)([O-])OP(=O)([O-])[O-])[C@@H](O)[C@H]1O
- G13206 (MNXM1566057; keggG:G13206)
- ADP (MNXM40333; chebi:456216), C10H12N5O10P2, charge -3, SMILES NC1=NC=NC2=C1N=CN2[C@@H]1O[C@H](COP(=O)([O-])OP(=O)([O-])[O-])[C@@H](O)[C@H]1O

The same reaction in each source database:
- KEGG: ATP + G13205 <=> ADP + G13206

Names: ATP:an alpha-Hep-(1->3)-alpha-Hep-(1->5)-[alpha-Kdo-(2->4)]-alpha-Kdo-(2->6)-[lipid A] heptoseI 4-O-phosphotransferase; lipopolysaccharide core heptose(I) kinase
EC numbers: 2.7.1.235 (lipopolysaccharide core heptose(I) kinase)
Source identifiers: KEGG R12951
MetaNetX MNXR199090
